A pathway curated in 91 organisms.

Sub-pathway: FAD from FMN
Step 1 of 1:
- FAD synthase (EC 2.7.7.2), 62 proteins: FMN + ATP + H(+) = FAD + diphosphate
- Bifunctional riboflavin kinase/FMN adenylyltransferase (EC 2.7.1.26, 2.7.7.2), 14 proteins: riboflavin + ATP = FMN + ADP + H(+); FMN + ATP + H(+) = FAD + diphosphate
- Bifunctional FAD diphosphatase/FAD synthase (EC 3.6.1.18, 3.6.1.22, 2.7.7.2), 8 proteins: FMN + ATP + H(+) = FAD + diphosphate; FAD + H2O = FMN + AMP + 2 H(+); NADH + H2O = reduced beta-nicotinamide D-ribonucleotide + AMP + 2 H(+)
- Putative bifunctional riboflavin kinase/FMN adenylyltransferase (EC 2.7.1.26, 2.7.7.2), 2 proteins: riboflavin + ATP = FMN + ADP + H(+); FMN + ATP + H(+) = FAD + diphosphate
- Bifunctional cytosolic FAD synthase/FAD diphosphatase-like (EC 2.7.7.2), 1 protein: FMN + ATP + H(+) = FAD + diphosphate
- FAD synthetase 1, chloroplastic (EC 2.7.7.2), 1 protein: FMN + ATP + H(+) = FAD + diphosphate
- FAD synthetase 2, chloroplastic (EC 2.7.7.2), 1 protein: FMN + ATP + H(+) = FAD + diphosphate
- Probable FAD synthase (EC 2.7.7.2), 1 protein: FMN + ATP + H(+) = FAD + diphosphate
- Bifunctional cytosolic FAD synthase/FAD diphosphatase (EC 2.7.7.2, 3.6.1.18), 1 protein: FMN + ATP + H(+) = FAD + diphosphate; FAD + H2O = FMN + AMP + 2 H(+)
- Trifunctional protein RibF/MnmA (EC 2.7.7.2, 2.7.1.26, 2.8.1.13), 1 protein: riboflavin + ATP = FMN + ADP + H(+); FMN + ATP + H(+) = FAD + diphosphate; S-sulfanyl-L-cysteinyl-[protein] + uridine(34) in tRNA + AH2 + ATP = 2-thiouridine(34) in tRNA + L-cysteinyl-[protein] + A + AMP + diphosphate + H(+)
- FAD synthetase (EC 2.7.7.2), 1 protein: FMN + ATP + H(+) = FAD + diphosphate
- FAD synthetase, chloroplastic (EC 2.7.7.2), 1 protein: FMN + ATP + H(+) = FAD + diphosphate

Pathway: FAD biosynthesis (cofactor biosynthesis).
